Type: small molecule
Organism: Homo sapiens

Targets:
[this small molecule] up-regulates the quantity of 5-phospho-beta-D-ribosylaminium(1-) (small molecule) as its precursor. PMID 9914248
[this small molecule] up-regulates the quantity of AMP (small molecule) as its precursor. PMID 15196008
[this small molecule] up-regulates the quantity of IMP (small molecule) as its precursor. PMID 10338013
[this small molecule] up-regulates the quantity of guanosine 5'-monophosphate(2-) (small molecule) as its precursor. PMID 10338013
[this small molecule] up-regulates the quantity of orotidine 5'-phosphate(3-) (small molecule) as its precursor. PMID 2912371

Regulator: 5-phospho-α-D-ribose 1-diphosphate
Identifier: CHEBI:58017